Curated chemical-gene interactions, Comparative Toxicogenomics Database (part 25 of 31)
Organism: Homo sapiens

- [INS protein co-treated with Dexamethasone co-treated with 1-Methyl-3-isobutylxanthine co-treated with the compound co-treated with bisphenol F] results in increased expression of TLR3 mRNA (PMID 28628672)
- [INS protein co-treated with Dexamethasone co-treated with 1-Methyl-3-isobutylxanthine co-treated with the compound co-treated with bisphenol F] results in increased expression of TLR4 mRNA (PMID 28628672)
- [INS protein co-treated with Dexamethasone co-treated with 1-Methyl-3-isobutylxanthine co-treated with the compound co-treated with bisphenol F] results in increased expression of TM9SF3 mRNA (PMID 28628672)
- [INS protein co-treated with Dexamethasone co-treated with 1-Methyl-3-isobutylxanthine co-treated with the compound co-treated with bisphenol F] results in increased expression of TM9SF4 mRNA (PMID 28628672)
- [INS protein co-treated with Dexamethasone co-treated with 1-Methyl-3-isobutylxanthine co-treated with the compound co-treated with bisphenol F] results in increased expression of TMED10 mRNA (PMID 28628672)
- [INS protein co-treated with Dexamethasone co-treated with 1-Methyl-3-isobutylxanthine co-treated with the compound co-treated with bisphenol F] results in increased expression of TMEM106C mRNA (PMID 28628672)
- [INS protein co-treated with Dexamethasone co-treated with 1-Methyl-3-isobutylxanthine co-treated with the compound co-treated with bisphenol F] results in increased expression of TMEM109 mRNA (PMID 28628672)
- [INS protein co-treated with Dexamethasone co-treated with 1-Methyl-3-isobutylxanthine co-treated with the compound co-treated with bisphenol F] results in increased expression of TMEM115 mRNA (PMID 28628672)
- [INS protein co-treated with Dexamethasone co-treated with 1-Methyl-3-isobutylxanthine co-treated with the compound co-treated with bisphenol F] results in increased expression of TMEM170A mRNA (PMID 28628672)
- [INS protein co-treated with Dexamethasone co-treated with 1-Methyl-3-isobutylxanthine co-treated with the compound co-treated with bisphenol F] results in increased expression of TMEM179B mRNA (PMID 28628672)
- [INS protein co-treated with Dexamethasone co-treated with 1-Methyl-3-isobutylxanthine co-treated with the compound co-treated with bisphenol F] results in increased expression of TMEM185A mRNA (PMID 28628672)
- [INS protein co-treated with Dexamethasone co-treated with 1-Methyl-3-isobutylxanthine co-treated with the compound co-treated with bisphenol F] results in increased expression of TMEM200C mRNA (PMID 28628672)
- [INS protein co-treated with Dexamethasone co-treated with 1-Methyl-3-isobutylxanthine co-treated with the compound co-treated with bisphenol F] results in increased expression of TMEM208 mRNA (PMID 28628672)
- [INS protein co-treated with Dexamethasone co-treated with 1-Methyl-3-isobutylxanthine co-treated with the compound co-treated with bisphenol F] results in increased expression of TMEM258 mRNA (PMID 28628672)
- [INS protein co-treated with Dexamethasone co-treated with 1-Methyl-3-isobutylxanthine co-treated with the compound co-treated with bisphenol F] results in increased expression of TMEM30B mRNA (PMID 28628672)
- [INS protein co-treated with Dexamethasone co-treated with 1-Methyl-3-isobutylxanthine co-treated with the compound co-treated with bisphenol F] results in increased expression of TMEM50B mRNA (PMID 28628672)
- [INS protein co-treated with Dexamethasone co-treated with 1-Methyl-3-isobutylxanthine co-treated with the compound co-treated with bisphenol F] results in increased expression of TMEM59 mRNA (PMID 28628672)
- [INS protein co-treated with Dexamethasone co-treated with 1-Methyl-3-isobutylxanthine co-treated with the compound co-treated with bisphenol F] results in increased expression of TMTC3 mRNA (PMID 28628672)
- [INS protein co-treated with Dexamethasone co-treated with 1-Methyl-3-isobutylxanthine co-treated with the compound co-treated with bisphenol F] results in increased expression of TNFAIP8 mRNA (PMID 28628672)
- [INS protein co-treated with Dexamethasone co-treated with 1-Methyl-3-isobutylxanthine co-treated with the compound co-treated with bisphenol F] results in increased expression of TNFRSF11B mRNA (PMID 28628672)
- [INS protein co-treated with Dexamethasone co-treated with 1-Methyl-3-isobutylxanthine co-treated with the compound co-treated with bisphenol F] results in increased expression of TNFRSF1A mRNA (PMID 28628672)
- [INS protein co-treated with Dexamethasone co-treated with 1-Methyl-3-isobutylxanthine co-treated with the compound co-treated with bisphenol F] results in increased expression of TNFSF12 mRNA (PMID 28628672)
- [INS protein co-treated with Dexamethasone co-treated with 1-Methyl-3-isobutylxanthine co-treated with the compound co-treated with bisphenol F] results in increased expression of TOB2 mRNA (PMID 28628672)
- [INS protein co-treated with Dexamethasone co-treated with 1-Methyl-3-isobutylxanthine co-treated with the compound co-treated with bisphenol F] results in increased expression of TOP1MT mRNA (PMID 28628672)
- [INS protein co-treated with Dexamethasone co-treated with 1-Methyl-3-isobutylxanthine co-treated with the compound co-treated with bisphenol F] results in increased expression of TPP1 mRNA (PMID 28628672)
- [INS protein co-treated with Dexamethasone co-treated with 1-Methyl-3-isobutylxanthine co-treated with the compound co-treated with bisphenol F] results in increased expression of TPST1 mRNA (PMID 28628672)
- [INS protein co-treated with Dexamethasone co-treated with 1-Methyl-3-isobutylxanthine co-treated with the compound co-treated with bisphenol F] results in increased expression of TRAPPC1 mRNA (PMID 28628672)
- [INS protein co-treated with Dexamethasone co-treated with 1-Methyl-3-isobutylxanthine co-treated with the compound co-treated with bisphenol F] results in increased expression of TRAPPC2 mRNA (PMID 28628672)
- [INS protein co-treated with Dexamethasone co-treated with 1-Methyl-3-isobutylxanthine co-treated with the compound co-treated with bisphenol F] results in increased expression of TRIM13 mRNA (PMID 28628672)
- [INS protein co-treated with Dexamethasone co-treated with 1-Methyl-3-isobutylxanthine co-treated with the compound co-treated with bisphenol F] results in increased expression of TRIM24 mRNA (PMID 28628672)
- [INS protein co-treated with Dexamethasone co-treated with 1-Methyl-3-isobutylxanthine co-treated with the compound co-treated with bisphenol F] results in increased expression of TRIM26 mRNA (PMID 28628672)
- [INS protein co-treated with Dexamethasone co-treated with 1-Methyl-3-isobutylxanthine co-treated with the compound co-treated with bisphenol F] results in increased expression of TRIM32 mRNA (PMID 28628672)
- [INS protein co-treated with Dexamethasone co-treated with 1-Methyl-3-isobutylxanthine co-treated with the compound co-treated with bisphenol F] results in increased expression of TRIM6 mRNA (PMID 28628672)
- [INS protein co-treated with Dexamethasone co-treated with 1-Methyl-3-isobutylxanthine co-treated with the compound co-treated with bisphenol F] results in increased expression of TRIM8 mRNA (PMID 28628672)
- [INS protein co-treated with Dexamethasone co-treated with 1-Methyl-3-isobutylxanthine co-treated with the compound co-treated with bisphenol F] results in increased expression of TRIP10 mRNA (PMID 28628672)
- [INS protein co-treated with Dexamethasone co-treated with 1-Methyl-3-isobutylxanthine co-treated with the compound co-treated with bisphenol F] results in increased expression of TRPC1 mRNA (PMID 28628672)
- [INS protein co-treated with Dexamethasone co-treated with 1-Methyl-3-isobutylxanthine co-treated with the compound co-treated with bisphenol F] results in increased expression of TSKS mRNA (PMID 28628672)
- [INS protein co-treated with Dexamethasone co-treated with 1-Methyl-3-isobutylxanthine co-treated with the compound co-treated with bisphenol F] results in increased expression of TSNAX mRNA (PMID 28628672)
- [INS protein co-treated with Dexamethasone co-treated with 1-Methyl-3-isobutylxanthine co-treated with the compound co-treated with bisphenol F] results in increased expression of TSPYL1 mRNA (PMID 28628672)
- [INS protein co-treated with Dexamethasone co-treated with 1-Methyl-3-isobutylxanthine co-treated with the compound co-treated with bisphenol F] results in increased expression of TSPYL2 mRNA (PMID 28628672)
- [INS protein co-treated with Dexamethasone co-treated with 1-Methyl-3-isobutylxanthine co-treated with the compound co-treated with bisphenol F] results in increased expression of TUSC1 mRNA (PMID 28628672)
- [INS protein co-treated with Dexamethasone co-treated with 1-Methyl-3-isobutylxanthine co-treated with the compound co-treated with bisphenol F] results in increased expression of TUSC2 mRNA (PMID 28628672)
- [INS protein co-treated with Dexamethasone co-treated with 1-Methyl-3-isobutylxanthine co-treated with the compound co-treated with bisphenol F] results in increased expression of TWIST2 mRNA (PMID 28628672)
- [INS protein co-treated with Dexamethasone co-treated with 1-Methyl-3-isobutylxanthine co-treated with the compound co-treated with bisphenol F] results in increased expression of TXLNG mRNA (PMID 28628672)
- [INS protein co-treated with Dexamethasone co-treated with 1-Methyl-3-isobutylxanthine co-treated with the compound co-treated with bisphenol F] results in increased expression of UBAP1 mRNA (PMID 28628672)
- [INS protein co-treated with Dexamethasone co-treated with 1-Methyl-3-isobutylxanthine co-treated with the compound co-treated with bisphenol F] results in increased expression of UBAP2L mRNA (PMID 28628672)
- [INS protein co-treated with Dexamethasone co-treated with 1-Methyl-3-isobutylxanthine co-treated with the compound co-treated with bisphenol F] results in increased expression of UBE2DNL mRNA (PMID 28628672)
- [INS protein co-treated with Dexamethasone co-treated with 1-Methyl-3-isobutylxanthine co-treated with the compound co-treated with bisphenol F] results in increased expression of UBE2H mRNA (PMID 28628672)
- [INS protein co-treated with Dexamethasone co-treated with 1-Methyl-3-isobutylxanthine co-treated with the compound co-treated with bisphenol F] results in increased expression of UBE2T mRNA (PMID 28628672)
- [INS protein co-treated with Dexamethasone co-treated with 1-Methyl-3-isobutylxanthine co-treated with the compound co-treated with bisphenol F] results in increased expression of UBE3D mRNA (PMID 28628672)
- [INS protein co-treated with Dexamethasone co-treated with 1-Methyl-3-isobutylxanthine co-treated with the compound co-treated with bisphenol F] results in increased expression of UBIAD1 mRNA (PMID 28628672)
- [INS protein co-treated with Dexamethasone co-treated with 1-Methyl-3-isobutylxanthine co-treated with the compound co-treated with bisphenol F] results in increased expression of UBL7 mRNA (PMID 28628672)
- [INS protein co-treated with Dexamethasone co-treated with 1-Methyl-3-isobutylxanthine co-treated with the compound co-treated with bisphenol F] results in increased expression of UNC93B1 mRNA (PMID 28628672)
- [INS protein co-treated with Dexamethasone co-treated with 1-Methyl-3-isobutylxanthine co-treated with the compound co-treated with bisphenol F] results in increased expression of UQCR10 mRNA (PMID 28628672)
- [INS protein co-treated with Dexamethasone co-treated with 1-Methyl-3-isobutylxanthine co-treated with the compound co-treated with bisphenol F] results in increased expression of UQCRQ mRNA (PMID 28628672)
- [INS protein co-treated with Dexamethasone co-treated with 1-Methyl-3-isobutylxanthine co-treated with the compound co-treated with bisphenol F] results in increased expression of USP13 mRNA (PMID 28628672)
- [INS protein co-treated with Dexamethasone co-treated with 1-Methyl-3-isobutylxanthine co-treated with the compound co-treated with bisphenol F] results in increased expression of USP15 mRNA (PMID 28628672)
- [INS protein co-treated with Dexamethasone co-treated with 1-Methyl-3-isobutylxanthine co-treated with the compound co-treated with bisphenol F] results in increased expression of USP30-AS1 mRNA (PMID 28628672)
- [INS protein co-treated with Dexamethasone co-treated with 1-Methyl-3-isobutylxanthine co-treated with the compound co-treated with bisphenol F] results in increased expression of USP33 mRNA (PMID 28628672)
- [INS protein co-treated with Dexamethasone co-treated with 1-Methyl-3-isobutylxanthine co-treated with the compound co-treated with bisphenol F] results in increased expression of UTP15 mRNA (PMID 28628672)
- [INS protein co-treated with Dexamethasone co-treated with 1-Methyl-3-isobutylxanthine co-treated with the compound co-treated with bisphenol F] results in increased expression of VAMP4 mRNA (PMID 28628672)
- [INS protein co-treated with Dexamethasone co-treated with 1-Methyl-3-isobutylxanthine co-treated with the compound co-treated with bisphenol F] results in increased expression of VAPA mRNA (PMID 28628672)
- [INS protein co-treated with Dexamethasone co-treated with 1-Methyl-3-isobutylxanthine co-treated with the compound co-treated with bisphenol F] results in increased expression of VEZF1 mRNA (PMID 28628672)
- [INS protein co-treated with Dexamethasone co-treated with 1-Methyl-3-isobutylxanthine co-treated with the compound co-treated with bisphenol F] results in increased expression of VIPAS39 mRNA (PMID 28628672)
- [INS protein co-treated with Dexamethasone co-treated with 1-Methyl-3-isobutylxanthine co-treated with the compound co-treated with bisphenol F] results in increased expression of VKORC1 mRNA (PMID 28628672)
- [INS protein co-treated with Dexamethasone co-treated with 1-Methyl-3-isobutylxanthine co-treated with the compound co-treated with bisphenol F] results in increased expression of VPS25 mRNA (PMID 28628672)
- [INS protein co-treated with Dexamethasone co-treated with 1-Methyl-3-isobutylxanthine co-treated with the compound co-treated with bisphenol F] results in increased expression of VPS52 mRNA (PMID 28628672)
- [INS protein co-treated with Dexamethasone co-treated with 1-Methyl-3-isobutylxanthine co-treated with the compound co-treated with bisphenol F] results in increased expression of VSIR mRNA (PMID 28628672)
- [INS protein co-treated with Dexamethasone co-treated with 1-Methyl-3-isobutylxanthine co-treated with the compound co-treated with bisphenol F] results in increased expression of VTI1A mRNA (PMID 28628672)
- [INS protein co-treated with Dexamethasone co-treated with 1-Methyl-3-isobutylxanthine co-treated with the compound co-treated with bisphenol F] results in increased expression of VTN mRNA (PMID 28628672)
- [INS protein co-treated with Dexamethasone co-treated with 1-Methyl-3-isobutylxanthine co-treated with the compound co-treated with bisphenol F] results in increased expression of WBP11 mRNA (PMID 28628672)
- [INS protein co-treated with Dexamethasone co-treated with 1-Methyl-3-isobutylxanthine co-treated with the compound co-treated with bisphenol F] results in increased expression of WBP1 mRNA (PMID 28628672)
- [INS protein co-treated with Dexamethasone co-treated with 1-Methyl-3-isobutylxanthine co-treated with the compound co-treated with bisphenol F] results in increased expression of WDR54 mRNA (PMID 28628672)
- [INS protein co-treated with Dexamethasone co-treated with 1-Methyl-3-isobutylxanthine co-treated with the compound co-treated with bisphenol F] results in increased expression of WDR83 mRNA (PMID 28628672)
- [INS protein co-treated with Dexamethasone co-treated with 1-Methyl-3-isobutylxanthine co-treated with the compound co-treated with bisphenol F] results in increased expression of WDR83OS mRNA (PMID 28628672)
- [INS protein co-treated with Dexamethasone co-treated with 1-Methyl-3-isobutylxanthine co-treated with the compound co-treated with bisphenol F] results in increased expression of WIPF1 mRNA (PMID 28628672)
- [INS protein co-treated with Dexamethasone co-treated with 1-Methyl-3-isobutylxanthine co-treated with the compound co-treated with bisphenol F] results in increased expression of WIPF2 mRNA (PMID 28628672)
- [INS protein co-treated with Dexamethasone co-treated with 1-Methyl-3-isobutylxanthine co-treated with the compound co-treated with bisphenol F] results in increased expression of WNT3 mRNA (PMID 28628672)
- [INS protein co-treated with Dexamethasone co-treated with 1-Methyl-3-isobutylxanthine co-treated with the compound co-treated with bisphenol F] results in increased expression of YAP1 mRNA (PMID 28628672)
- [INS protein co-treated with Dexamethasone co-treated with 1-Methyl-3-isobutylxanthine co-treated with the compound co-treated with bisphenol F] results in increased expression of YIPF1 mRNA (PMID 28628672)
- [INS protein co-treated with Dexamethasone co-treated with 1-Methyl-3-isobutylxanthine co-treated with the compound co-treated with bisphenol F] results in increased expression of YIPF3 mRNA (PMID 28628672)
- [INS protein co-treated with Dexamethasone co-treated with 1-Methyl-3-isobutylxanthine co-treated with the compound co-treated with bisphenol F] results in increased expression of YPEL2 mRNA (PMID 28628672)
- [INS protein co-treated with Dexamethasone co-treated with 1-Methyl-3-isobutylxanthine co-treated with the compound co-treated with bisphenol F] results in increased expression of YPEL3 mRNA (PMID 28628672)
- [INS protein co-treated with Dexamethasone co-treated with 1-Methyl-3-isobutylxanthine co-treated with the compound co-treated with bisphenol F] results in increased expression of YPEL5 mRNA (PMID 28628672)
- [INS protein co-treated with Dexamethasone co-treated with 1-Methyl-3-isobutylxanthine co-treated with the compound co-treated with bisphenol F] results in increased expression of YWHAEP1 mRNA (PMID 28628672)
- [INS protein co-treated with Dexamethasone co-treated with 1-Methyl-3-isobutylxanthine co-treated with the compound co-treated with bisphenol F] results in increased expression of YWHAH mRNA (PMID 28628672)
- [INS protein co-treated with Dexamethasone co-treated with 1-Methyl-3-isobutylxanthine co-treated with the compound co-treated with bisphenol F] results in increased expression of ZBTB4 mRNA (PMID 28628672)
- [INS protein co-treated with Dexamethasone co-treated with 1-Methyl-3-isobutylxanthine co-treated with the compound co-treated with bisphenol F] results in increased expression of ZC3H11A mRNA (PMID 28628672)
- [INS protein co-treated with Dexamethasone co-treated with 1-Methyl-3-isobutylxanthine co-treated with the compound co-treated with bisphenol F] results in increased expression of ZCCHC7 mRNA (PMID 28628672)
- [INS protein co-treated with Dexamethasone co-treated with 1-Methyl-3-isobutylxanthine co-treated with the compound co-treated with bisphenol F] results in increased expression of ZDHHC17 mRNA (PMID 28628672)
- [INS protein co-treated with Dexamethasone co-treated with 1-Methyl-3-isobutylxanthine co-treated with the compound co-treated with bisphenol F] results in increased expression of ZDHHC3 mRNA (PMID 28628672)
- [INS protein co-treated with Dexamethasone co-treated with 1-Methyl-3-isobutylxanthine co-treated with the compound co-treated with bisphenol F] results in increased expression of ZDHHC9 mRNA (PMID 28628672)
- [INS protein co-treated with Dexamethasone co-treated with 1-Methyl-3-isobutylxanthine co-treated with the compound co-treated with bisphenol F] results in increased expression of ZEB2 mRNA (PMID 28628672)
- [INS protein co-treated with Dexamethasone co-treated with 1-Methyl-3-isobutylxanthine co-treated with the compound co-treated with bisphenol F] results in increased expression of ZFAND2A mRNA (PMID 28628672)
- [INS protein co-treated with Dexamethasone co-treated with 1-Methyl-3-isobutylxanthine co-treated with the compound co-treated with bisphenol F] results in increased expression of ZFP36L2 mRNA (PMID 28628672)
- [INS protein co-treated with Dexamethasone co-treated with 1-Methyl-3-isobutylxanthine co-treated with the compound co-treated with bisphenol F] results in increased expression of ZFP36 mRNA (PMID 28628672)
- [INS protein co-treated with Dexamethasone co-treated with 1-Methyl-3-isobutylxanthine co-treated with the compound co-treated with bisphenol F] results in increased expression of ZFR mRNA (PMID 28628672)
- [INS protein co-treated with Dexamethasone co-treated with 1-Methyl-3-isobutylxanthine co-treated with the compound co-treated with bisphenol F] results in increased expression of ZFYVE16 mRNA (PMID 28628672)
- [INS protein co-treated with Dexamethasone co-treated with 1-Methyl-3-isobutylxanthine co-treated with the compound co-treated with bisphenol F] results in increased expression of ZFYVE1 mRNA (PMID 28628672)
- [INS protein co-treated with Dexamethasone co-treated with 1-Methyl-3-isobutylxanthine co-treated with the compound co-treated with bisphenol F] results in increased expression of ZFYVE28 mRNA (PMID 28628672)
- [INS protein co-treated with Dexamethasone co-treated with 1-Methyl-3-isobutylxanthine co-treated with the compound co-treated with bisphenol F] results in increased expression of ZMAT3 mRNA (PMID 28628672)
- [INS protein co-treated with Dexamethasone co-treated with 1-Methyl-3-isobutylxanthine co-treated with the compound co-treated with bisphenol F] results in increased expression of ZMAT5 mRNA (PMID 28628672)
- [INS protein co-treated with Dexamethasone co-treated with 1-Methyl-3-isobutylxanthine co-treated with the compound co-treated with bisphenol F] results in increased expression of ZMYND11 mRNA (PMID 28628672)
- [INS protein co-treated with Dexamethasone co-treated with 1-Methyl-3-isobutylxanthine co-treated with the compound co-treated with bisphenol F] results in increased expression of ZNF101 mRNA (PMID 28628672)
- [INS protein co-treated with Dexamethasone co-treated with 1-Methyl-3-isobutylxanthine co-treated with the compound co-treated with bisphenol F] results in increased expression of ZNF124 mRNA (PMID 28628672)
- [INS protein co-treated with Dexamethasone co-treated with 1-Methyl-3-isobutylxanthine co-treated with the compound co-treated with bisphenol F] results in increased expression of ZNF189 mRNA (PMID 28628672)
- [INS protein co-treated with Dexamethasone co-treated with 1-Methyl-3-isobutylxanthine co-treated with the compound co-treated with bisphenol F] results in increased expression of ZNF248 mRNA (PMID 28628672)
- [INS protein co-treated with Dexamethasone co-treated with 1-Methyl-3-isobutylxanthine co-treated with the compound co-treated with bisphenol F] results in increased expression of ZNF267 mRNA (PMID 28628672)
- [INS protein co-treated with Dexamethasone co-treated with 1-Methyl-3-isobutylxanthine co-treated with the compound co-treated with bisphenol F] results in increased expression of ZNF271P mRNA (PMID 28628672)
- [INS protein co-treated with Dexamethasone co-treated with 1-Methyl-3-isobutylxanthine co-treated with the compound co-treated with bisphenol F] results in increased expression of ZNF292 mRNA (PMID 28628672)
- [INS protein co-treated with Dexamethasone co-treated with 1-Methyl-3-isobutylxanthine co-treated with the compound co-treated with bisphenol F] results in increased expression of ZNF2 mRNA (PMID 28628672)
- [INS protein co-treated with Dexamethasone co-treated with 1-Methyl-3-isobutylxanthine co-treated with the compound co-treated with bisphenol F] results in increased expression of ZNF317 mRNA (PMID 28628672)
- [INS protein co-treated with Dexamethasone co-treated with 1-Methyl-3-isobutylxanthine co-treated with the compound co-treated with bisphenol F] results in increased expression of ZNF33A mRNA (PMID 28628672)
- [INS protein co-treated with Dexamethasone co-treated with 1-Methyl-3-isobutylxanthine co-treated with the compound co-treated with bisphenol F] results in increased expression of ZNF358 mRNA (PMID 28628672)
- [INS protein co-treated with Dexamethasone co-treated with 1-Methyl-3-isobutylxanthine co-treated with the compound co-treated with bisphenol F] results in increased expression of ZNF383 mRNA (PMID 28628672)
- [INS protein co-treated with Dexamethasone co-treated with 1-Methyl-3-isobutylxanthine co-treated with the compound co-treated with bisphenol F] results in increased expression of ZNF410 mRNA (PMID 28628672)
- [INS protein co-treated with Dexamethasone co-treated with 1-Methyl-3-isobutylxanthine co-treated with the compound co-treated with bisphenol F] results in increased expression of ZNF414 mRNA (PMID 28628672)
- [INS protein co-treated with Dexamethasone co-treated with 1-Methyl-3-isobutylxanthine co-treated with the compound co-treated with bisphenol F] results in increased expression of ZNF518A mRNA (PMID 28628672)
- [INS protein co-treated with Dexamethasone co-treated with 1-Methyl-3-isobutylxanthine co-treated with the compound co-treated with bisphenol F] results in increased expression of ZNF542P mRNA (PMID 28628672)
- [INS protein co-treated with Dexamethasone co-treated with 1-Methyl-3-isobutylxanthine co-treated with the compound co-treated with bisphenol F] results in increased expression of ZNF543 mRNA (PMID 28628672)
- [INS protein co-treated with Dexamethasone co-treated with 1-Methyl-3-isobutylxanthine co-treated with the compound co-treated with bisphenol F] results in increased expression of ZNF549 mRNA (PMID 28628672)
- [INS protein co-treated with Dexamethasone co-treated with 1-Methyl-3-isobutylxanthine co-treated with the compound co-treated with bisphenol F] results in increased expression of ZNF564 mRNA (PMID 28628672)
- [INS protein co-treated with Dexamethasone co-treated with 1-Methyl-3-isobutylxanthine co-treated with the compound co-treated with bisphenol F] results in increased expression of ZNF580 mRNA (PMID 28628672)
- [INS protein co-treated with Dexamethasone co-treated with 1-Methyl-3-isobutylxanthine co-treated with the compound co-treated with bisphenol F] results in increased expression of ZNF621 mRNA (PMID 28628672)
- [INS protein co-treated with Dexamethasone co-treated with 1-Methyl-3-isobutylxanthine co-treated with the compound co-treated with bisphenol F] results in increased expression of ZNF644 mRNA (PMID 28628672)
- [INS protein co-treated with Dexamethasone co-treated with 1-Methyl-3-isobutylxanthine co-treated with the compound co-treated with bisphenol F] results in increased expression of ZNF688 mRNA (PMID 28628672)
- [INS protein co-treated with Dexamethasone co-treated with 1-Methyl-3-isobutylxanthine co-treated with the compound co-treated with bisphenol F] results in increased expression of ZNF689 mRNA (PMID 28628672)
- [INS protein co-treated with Dexamethasone co-treated with 1-Methyl-3-isobutylxanthine co-treated with the compound co-treated with bisphenol F] results in increased expression of ZNF706 mRNA (PMID 28628672)
- [INS protein co-treated with Dexamethasone co-treated with 1-Methyl-3-isobutylxanthine co-treated with the compound co-treated with bisphenol F] results in increased expression of ZNF70 mRNA (PMID 28628672)
- [INS protein co-treated with Dexamethasone co-treated with 1-Methyl-3-isobutylxanthine co-treated with the compound co-treated with bisphenol F] results in increased expression of ZNF713 mRNA (PMID 28628672)
- [INS protein co-treated with Dexamethasone co-treated with 1-Methyl-3-isobutylxanthine co-treated with the compound co-treated with bisphenol F] results in increased expression of ZNF731P mRNA (PMID 28628672)
- [INS protein co-treated with Dexamethasone co-treated with 1-Methyl-3-isobutylxanthine co-treated with the compound co-treated with bisphenol F] results in increased expression of ZNF761 mRNA (PMID 28628672)
- [INS protein co-treated with Dexamethasone co-treated with 1-Methyl-3-isobutylxanthine co-treated with the compound co-treated with bisphenol F] results in increased expression of ZNF787 mRNA (PMID 28628672)
- [INS protein co-treated with Dexamethasone co-treated with 1-Methyl-3-isobutylxanthine co-treated with the compound co-treated with bisphenol F] results in increased expression of ZNHIT3 mRNA (PMID 28628672)
- [INS protein co-treated with Dexamethasone co-treated with 1-Methyl-3-isobutylxanthine co-treated with the compound co-treated with bisphenol F] results in increased expression of ZSCAN9 mRNA (PMID 28628672)
- [INS protein co-treated with Dexamethasone co-treated with 1-Methyl-3-isobutylxanthine co-treated with the compound co-treated with bisphenol S] affects the expression of MMP19 mRNA (PMID 28628672)
- [INS protein co-treated with Dexamethasone co-treated with 1-Methyl-3-isobutylxanthine co-treated with the compound co-treated with bisphenol S] results in decreased expression of ITGA5 mRNA (PMID 28628672)
- [INS protein co-treated with Dexamethasone co-treated with 1-Methyl-3-isobutylxanthine co-treated with the compound co-treated with bisphenol S] results in decreased expression of ITIH4 mRNA (PMID 28628672)
- [INS protein co-treated with Dexamethasone co-treated with 1-Methyl-3-isobutylxanthine co-treated with the compound co-treated with bisphenol S] results in decreased expression of ITPKC mRNA (PMID 28628672)
- [INS protein co-treated with Dexamethasone co-treated with 1-Methyl-3-isobutylxanthine co-treated with the compound co-treated with bisphenol S] results in decreased expression of ITPR3 mRNA (PMID 28628672)
- [INS protein co-treated with Dexamethasone co-treated with 1-Methyl-3-isobutylxanthine co-treated with the compound co-treated with bisphenol S] results in decreased expression of ITPRIPL2 mRNA (PMID 28628672)
- [INS protein co-treated with Dexamethasone co-treated with 1-Methyl-3-isobutylxanthine co-treated with the compound co-treated with bisphenol S] results in decreased expression of JUP mRNA (PMID 28628672)
- [INS protein co-treated with Dexamethasone co-treated with 1-Methyl-3-isobutylxanthine co-treated with the compound co-treated with bisphenol S] results in decreased expression of KAT2A mRNA (PMID 28628672)

Compound: Indomethacin (MeSH D007213)
